The Endoplasmic Reticular Retrotranslocon (ER-RT) Family (TC 3.A.16)

Transporter Classification Database family. Class 3: Primary Active Transporters; subclass 3.A: P-P-bond-hydrolysis-driven transporters. Superfamily: AAA-ATPase Superfamily.

Misfolded proteins in the lumen of the endoplasmic reticulum (ER) are degraded in the cytoplasm of eukaryotic cells after translocation across the membrane by a retrotranslocon. The process involves recognition of a substrate in the ER lumen, translocation through the ER membrane, and binding to the cytosolic p97 ATPase (Cdc48 in yeast) which serves as a retrochaperone and maintains solubility of retrotranslocated substrates in the cytosol. p97 (Cdv48) may pull the misfolded protein through the membrane at the expense of ATP hydrolysis. In mammals, the p97-interacting membrane protein is Derlin-1 (Der1and Dfm1 in yeast). Derlin-1, an integral membrane protein with 5 or 6 TMSs, interacts with the substrate proteins as they move through the membrane. Inactivation of Derlin-1 in C. elegans causes ER stress. Derlin-1 interacts with a virally-encoded ER protein that targets MHC class I heavy chains for export from the ER as well as VIMP (selenoprotein S; VPC-interacting protein; a 1 TMS ER protein), which recruits P97 and its cofactor proteins, Ufd1 (ubiquitin fusion degradation 1 protein) and Npl4. Homologues of Derlin-1 are found in all types of eukaryotes and many contain multiple paralogues. Distant homologues may be present in bacteria. These homologues include the DNA internalization-related competence protein, ComEC of Enterococcus faecalis (AAO82165), homologous to the B. subtilis ComEC protein (TC #3.A.11.1.1). The ER-RT family is also called the ER-associated degradation (ERAD) transport apparatus (Bolte et al., 2011). TMS hydrophobicity is an energetic barrier during the retrotranslocation of transmembrane ERAD substrates (Guerriero et al. 2017).

The ER retrotranslocon interacts with the US11 protein of human cytomegalovirus (HCMV) to target newly synthesized major histocompatibility complex (MHC) class I heavy chains for retro-translocation. This allows the virus to selectively destroy cellular proteins required for immune defense of the host. Thus, the retrotranslocon is important for the establishment of viral infections. It plays a role in other human diseases as well. The TurboID-based IRE1 interactome has participants of the ER-associated protein degradation machinery (Ahmed et al. 2024). Thus, the AAA ATPase VCP and the oncoprotein MTDH are IRE1α-interacting proteins.

Derlins (Derlin-1, Derlin-2, and Derlin-3) are functional components of ERAD for misfolded lumenal and membrane substrate proteins, and may act by forming a channel that allows the retrotranslocation of misfolded (glyco)proteins into the cytosol where they are ubiquitinated and degraded by the proteasome. They may mediate the interaction between VCP and misfolded glycoproteins (Lilley and Ploegh 2005, Oda et al. 2006). They may also be involved in ER stress-induced pre-emptive quality control, a mechanism that selectively attenuates the translocation of newly synthesized proteins into the endoplasmic reticulum and reroutes them to the cytosol for proteasomal degradation (Kadowaki et al. 2015). The involvement of derlins in protein translocation across the ER membrane has been confirmed after some controversy (Neal et al. 2018). The cryo-EM structure of the ERAD protein channel, formed by tetrameric human Derlin-1, has been solved (Rao et al. 2021). The structure shows that Derlin-1 forms a homotetramer that encircles a large tunnel traversing the ER membrane. The tunnel has a diameter of about 12 to 15 angstroms, large enough to allow an α-helix to pass through. The structure shows a lateral gate within the membrane, providing access of transmembrane proteins to the tunnel. Thus, Derlin-1 forms a protein channel for translocation of misfolded proteins. This structure is different from the monomeric yeast Derlin structure previously reported, which forms a semichannel with another protein (Rao et al. 2021).

A complex involving Derlin-1 and p97 mediates the retrotranslocation and endoplasmic reticulum (ER)-associated degradation of misfolded proteins in yeast and is used by certain viruses to promote host cell protein degradation (Romisch, 2005). Derlin-1 and p97 form complexes with non-ubiquitylated CFTR in human airway epithelial cells. Derlin-1 interacted with CFTR, whereas p97 associated with ubiquitylated CFTR. Exogenous expression of Derlin-1 led to its co-localization with CFTR in the ER where it reduced wild type (WT) CFTR expression and efficiently degraded the disease-associated CFTR folding mutants (>90%). Thus, Derlin-1 recognizes misfolded, non-ubiquitylated CFTR to initiate its dislocation and degradation early in the course of CFTR biogenesis, perhaps by detecting structural instability within the first transmembrane domain (Sun et al., 2006).

Cholera toxin (CT) intoxicates cells by using its receptor-binding B subunit (CTB) to traffic from the plasma membrane to the endoplasmic reticulum (ER). In this compartment, the catalytic A1 subunit (CTA1) is unfolded by protein disulfide isomerase (PDI) and retro-translocated to the cytosol where it triggers a signaling cascade leading to secretory diarrhea. Using a semipermeabilized-cell retro-translocation assay, Bernardi et al., (2007) demonstrated that a dominant-negative Derlin-1-YFP fusion protein attenuates the ER-to-cytosol transport of CTA1. Derlin-1 interacts with CTB and the ER chaperone PDI as assessed by coimmunoprecipitation experiments. An in vitro membrane-binding assay showed that CTB stimulated the unfolded CTA1 chain to bind to the ER membrane. Moreover, intoxication of intact cells with CTB stabilized the degradation of a Derlin-1-dependent substrate, suggesting that CT uses the Derlin-1 pathway. Thus, Derlin-1 facilitates the retro-translocation of CT. CTB may play a role in this process by targeting the holotoxin to Derlin-1, enabling the Derlin-1-bound PDI to unfold the A1 subunit and prepare it for transport (Bernardi et al., 2008).

Misfolded polytopic membrane proteins can be extracted from the ER, and the process involves the ER retrotranslocon. Chaperones play a role, and there is requirement for Ufd2p, a ubiquitin chain extension enzyme, during membrane protein quality control (Nakatsukasa et al., 2008).

The ERAD-machinery is well studied in Saccharomyces cerevisiae, where three different modes of ERAD complexes are utilized depending on the substrate (Carvalho et al. 2006; Bolte et al. 2011). Whereas the ERAD-L system is responsible for retro-translocation of soluble proteins and membrane proteins with misfolded lumenal regions, ERAD-M and ERAD-C mediate retro-translocation of membrane proteins possessing misfolded sections in transmembrane domains (ERAD-M) or in cytosolic domains (ERAD-C) of membrane proteins, respectively. For soluble ERAD-L substrates, a complete translocation from the ER lumen into the cytosol occurs.

Aberrant proteins are recognised within the ER lumen as ERAD-L substrates. Following recognition by a soluble receptor protein (such as Yos9p and Kar2p in the case of glycoproteins), this complex is bound by the membrane receptor protein Hrd3p - a protein with a large luminal domain comprising multiple TPR motifs. In the next step, the substrate is presumably inserted into a translocation channel, the identity of which was elusive in 2011. Prominent candidates for forming such a channel are the Sec61p complex, the transmembrane segments of the ubiquitin-ligases, Hrd1p andDoa10p, and the yeast membrane derlin protein, Der1p.

Once inserted into the channel, substrate translocation involves ubiquitination by E1, E2 and E3 enzymes on the cytosolic side. Ubiquitinated substrates are subsequently bound by the ATPase Cdc48p, which provides the energy for pulling the proteins out of the ERAD-L translocation channel (Fig. 1A in Bolte et al., 2011). A central player for substrate ubiquitination in the ERAD-L and ERAD-M pathways is the E3 enzyme Hrd1p, a RING-finger ubiquitin ligase with eight transmembrane helices. It has been shown to interact with the membrane receptor Hrd3p - required for Hrd1 stability and ubiquitination - and the membrane protein Usa1p - an adaptor for Hrd1p and Der1p interaction. The catalytic RING-H2 domain of Hrd1p is located on the cytoplasmic side of the ER and catalyses the transfer of ubiquitin to lysine residues of ERAD-L substrates. Prior activation of ubiquitin is mediated by the ubiquitin-activating protein Uba1p, followed by subsequent transfer to the ubiquitin conjugating enzymes, Ubc1p and Ubc7p. The ubiquitin ligase Hrd1p binds both the ERAD-substrate and the Ubc protein and catalyses the transfer of ubiquitin to the substrate. This ubiquitination process is essential for proteasomal degradation but, additionally, it is vital for the retro-translocation process. Ubiquitinated ERAD-L and ERAD-M substrates are specifically bound to and extracted by the cytosolic ATPase, called Cdc48p in yeast or p97 in mammals, thereby completing the process of retro-translocation. Cdc48p/p97 belongs to the AAA ATPase family. Together with the ERAD-specific co-factors Ufd1p and Npl4p, Cdc48p/p97 functions in the context of ERAD. The recruitment of the ATPase to the ER membrane is supported by the membrane protein Ubx2p, enabling Cdc48p/p97 to exert mechanical force for membrane release of ERAD-L and ERADM substrates. The ERAD-C substrates are recognized and ubiquitinated by the E3 ligase, Doa10p.

During endoplasmic reticulum-associated degradation (ERAD), misfolded lumenal and membrane proteins in the ER are recognized by the transmembrane Hrd1 ubiquitin ligase complex and retrotranslocated to the cytosol for ubiquitination and degradation. Substrates are believed to be delivered to the proteasome only after the ATPase Cdc48p/p97 acts. Nakatsukasa et al. 2013 provided evidence that inactivation of Cdc48p/p97 stalls retrotranslocation and triggers formation of a complex that contains the 26S proteasome, Cdc48p/p97, ubiquitinated substrates, select components of the Hrd1 complex, and the lumenal recognition factor, Yos9p. Possibly the actions of Cdc48p/p97 and the proteasome are tightly coupled during ERAD, and the Hrd1 complex links substrate recognition and degradation on opposite sides of the ER membrane.

Valosin-containing protein (VCP)/p97 is an AAA-ATPase that extracts polyubiquitinated substratesfrom multimeric macromolecular complexes and biological membranes for proteasomal degradation. During p97-mediated extraction, the substrate is largely deubiquitinated as it is threaded through the p97 central pore. Hu et al. 2020 reported that p97-extracted membrane proteins undergo a second round of ubiquitination catalyzed by the cytosolic ubiquitin ligase RNF126. RNF126 interacts with transmembrane-domain-specific chaperone BAG6, which captures p97-liberated substrates. RNF126 depletion in cells diminishes the ubiquitination of extracted membrane proteins, slows down their turnover, and dramatically stabilizes otherwise transient intermediates in the cytosol. Hu et al. 2020 reconstituted the reubiquitination of a p97-extracted, misfolded multispanning membrane protein with purified factors. Their results demonstrated that p97-extracted substrates need to rapidly engage ubiquitin ligase-chaperone pairs that rebuild the ubiquitin signal for proteasome targeting to prevent harmful accumulation of unfolded intermediates.

Maintaining the essential functions of mitochondria requires mechanisms to recognize and remove misfolded proteins (quality control pathways for misfolded mitochondrial proteins). Metzger et al. 2020 established temperature-sensitive (ts-) peripheral mitochondrial outer membrane (MOM) proteins as novel model QC substrates in Saccharomyces cerevisiae. The ts-proteins Sen2-1HA(ts) (P16658; 329 aas, 0 TMSs) and Sam35-2HA(ts) (P14693; 329 aas and 1 TMS) are degraded using the MOM-PD pathway (The Mitochondrial Outer Membrane-associated Protein Degradation Pathway) involving the ubiquitin-proteasome system. Ubiquitination of Sen2-1HA(ts) is mediated by the ubiquitin ligase (E3) Ubr1, while Sam35-2HA(ts) is ubiquitinated primarily by San1. Mitochondria-associated degradation (MAD) of both substrates requires the SSA family of Hsp70s (e.g., P10591; 642 aas and 0 TMSs) and the Hsp40 Sis1 (P25294; 352 aas and 0 TMSs), providing evidence for chaperone involvement in MOM-PD. In addition to a role for the Cdc48-Npl4-Ufd1 AAA-ATPase complex (see TC# 3.A.16.1.2), Doa1 and a mitochondrial pool of the transmembrane Cdc48 adaptor, Ubx2, are implicated in their degradation. Thus, a unique QC pathway comprised of a combination of cytosolic and mitochondrial factors distinguishes it from other cellular QC pathways (Metzger et al. 2020).

The reaction catalyzed by the ER-RT is:

misfolded protein (ER) → misfolded protein (cytosol)